Type: protein
Organism: Homo sapiens

Targets:
- [this protein] down-regulates CASP2 by binding. PMID 16701639
- [this protein] up-regulates the activity of RIPK1 by polyubiquitination. PMID 21931591
- [this protein] up-regulates the activity of RIPK2 by polyubiquitination. PMID 21931591
- [this protein] up-regulates the activity of RIPK3 by polyubiquitination. PMID 21931591
- [this protein] up-regulates the activity of RIPK4 by polyubiquitination. PMID 21931591
- [this protein] destabilizes CSE1L by polyubiquitination. PMID 26668314
- [this protein] destabilizes PACS2 by polyubiquitination. PMID 24633224
- [this protein] destabilizes RIPK1 by polyubiquitination. PMID 18570872
- [this protein] up-regulates the activity of E2F1 by ubiquitination. PMID 28542143
- [this protein] up-regulates the activity of ENDOG by ubiquitination. PMID 25139236
- [this protein] up-regulates the activity of RIPK1 by ubiquitination. PMID 16603398, PMID 18621737, PMID 18570872
- [this protein] destabilizes [this protein] by ubiquitination. PMID 14960576
- [this protein] down-regulates the quantity of CFLAR by ubiquitination. PMID 22345097
- [this protein] destabilizes DIABLO by ubiquitination. PMID 12525502
- [this protein] destabilizes EIF4E by ubiquitination. PMID 28852129
- [this protein] destabilizes PACS2 by ubiquitination. PMID 24633224
- [this protein] destabilizes TRAF2 by ubiquitination. PMID 20651737, PMID 18997794
- [this protein] destabilizes UBE2J1 by ubiquitination. PMID 28321712

Regulator: BIRC2
Identifier: Q13490
Protein name: Baculoviral IAP repeat-containing protein 2